Organisms with evidence: Amanita muscaria
Source: PlantCyc 17.0

Steps:
1. L-tyrosine + betalamate => H+ + portulacaxanthin II + H2O (spontaneous)
2. portulacaxanthin II + dioxygen + L-ascorbate => dopaxanthin + H2O + dehydroascorbate (EC 1.14.17)
   no enzyme is linked to this step in the database
3. L-dopa + betalamate => H+ + dopaxanthin + H2O (spontaneous)
4. dopaxanthin + dioxygen => dopaxanthin quinone + H2O (EC 1.10.3)
   no enzyme is linked to this step in the database
   follows step 2
5. H+ + dopaxanthin quinone => betanidin (spontaneous)

This is the pathway betaxanthin biosynthesis (via dopaxanthin)

Identifier: PWY-5404
Pathway class: Betalaine Alkaloid Biosynthesis
Part of: superpathway of betalain biosynthesis
Linked pathways: L-tyrosine -> betalamic acid biosynthesis; L-dopa -> betalamic acid biosynthesis
Expected taxonomic range: Fungi; Caryophyllales
References: PMID 12620337, 16212790, 16177911, 16163341, 16277424, 15805475, 15968512

Summary:
General background: Betaxanthins represent a subclass of betalains, the nitrogen-containing compounds that replace the anthocyanins in the order of Caryophyllales and some higher fungi [PMID 12620337] [PMID 16212790]. These pigments are biosynthesized by the condensation of betalamic acid (betalamic acid biosynthesis) and amino acids/amines forming a Schiff-base that causes the yellow to orange colors (λ max 470-486 nm). Pigments such as anthocyanins and carotenoids are important ecological means to attract pollinators. It could be demonstrated that betalains are equally developed pigments to fill out this physiological function. Betaxanthins are able to fluoresce by absorbing blue light and emitting green light [PMID 16177911]. That implies a complex light-filtering system to create a contrasting fluorescent pattern as violet betacyanins absorb those emitted wavelengths of the yellow betaxanthins. Those findings about fluorescent flowers have been discussed as a new possibility for pollinator perception [PMID 16163341]. About the pathway: This pathway demonstrates the formation of betaxanthins such as portulacaxanthin II and dopaxanthin by means of non-enzymatic condensation from the amino acids L-tyrosine and L-DOPA, respectively. Tyrosinases have been described as capable to use those betaxanthins [PMID 16277424] as substrates for further metabolization. From those results, an alternative pathway has been proposed for the formation of betanidin which involves a tyrosinase activity that converts dopaxanthin into dopaxanthinquinone. Dopaxanthinquinone is than spontaneously cyclisized into betanidin [PMID 15805475]. A similar approach has been undertaken to delineate alternative metabolism for the formation of 2-descarboxy-betanidin (compare betacyanin biosynthesis (via dopamine)) by acting of those tyrosinases on the amine-derived intermediates such as dopamine-betaxanthin to produce the corresponding quinone [PMID 15968512]. This article also describes miraxanthin III (tyramine as amine moiety) as an alternative substrate for the tyrosinase to form dopamine-betaxanthin, usually derived from the precursor dopamine.
